Regulon: SahR regulon
Organism: Erythrobacter litoralis HTCC2594
Source: RegPrecise 3
Regulator type: Transcription factor
Regulation mode: repressor
Size: 7 genes in 3 operons
Method: comparative genomics reconstruction; positions are relative to the first gene's start codon
Biological process: Methionine metabolism
Effector: S-adenosylhomocysteine
Regulator family: ArsR
Regulator locus tag: ELI_10100
Regulog: SahR - Sphingomonadales

Regulated operons:
- metK. Site: ACATAAAGATTCCTTTATAT at -49 (score 6.1). Genes: metK (ELI_14285): S-adenosylmethionine synthetase (EC 2.5.1.6).
- ahcY. Site: ATATAAAGGAATCGTTATAT at -110 (score 5.7). Genes: ahcY (ELI_05040): Adenosylhomocysteinase (EC 3.3.1.1).
- sahR-metF-metH2-ELI_10085-metH. Site: ATATAACGATGTCTTTATAT at -18 (score 6.1). Genes: sahR (ELI_10100): Transcriptional regulator of methionine metabolism, ArsR family; metF (ELI_10095): 5,10-methylenetetrahydrofolate reductase (EC 1.5.1.20); metH2 (ELI_10090): 5-methyltetrahydrofolate--homocysteine methyltransferase (EC 2.1.1.13); ELI_10085: GCN5-related N-acetyltransferase; metH (ELI_10080): 5-methyltetrahydrofolate--homocysteine methyltransferase (EC 2.1.1.13).
